Synergic Role of Dietary Bioactive Compounds in Breast Cancer Chemoprevention and Combination Therapies
Synergic Role of Dietary Bioactive Compounds in Breast Cancer Chemoprevention and Combination Therapies. Marisabel Mecca, et al. Nutrients. 2024 Jun;16(12). PMC11206589, F1

Scheme showing how ω-3 PUFAs inhibit () cell proliferation by reducing () the expression of some growth factors, including human epidermal growth factor receptor-2 (HER2), epidermal growth factor receptor (EGFR), and insulin-like growth factor 1 (IGF-1R), by either activating () peroxisome proliferator-activated receptor gamma (PPARγ) or decreasing levels of fatty acid synthase (FAS) protein. Furthermore, PUFAs promote cell apoptosis by blocking phosphoinositide 3-kinase/protein kinase B (PI3K/Akt) pathways, downregulating phosphorylated Akt, inhibiting nuclear factor-kappa B (NF-κB) activity, and lowering B-cell lymphoma 2/B-cell lymphoma 2-like protein 4 (Bcl-2/Bax ratio). Created with BioRender.com (https://app.biorender.com/illustrations/65fc51a4a6668e33e3bf3d89 (accessed on 9 April 2024))

Possible Homo sapiens genes, matched automatically to the figure's text: EGFR, IGF1R, FASN, BAX
